Pathway figure: Direct and indirect mechanisms for the regulation of gene expression by estrogen
Paper: Aldehyde Dehydrogenase 1A1: Friend or Foe to Female Metabolism?. Jennifer M. Petrosino, et al. Nutrients. 2014 Mar;6(3):950-973. PMC3967171, F1

Caption: Direct and indirect mechanisms for the regulation of gene expression by estrogen. E1, E2, and E3 are the three predominant naturally occurring forms of estrogen. 17β-HSD catalyzes the reversible conversion of E1 and E2. Three types of estrogen receptors were identified: nuclear receptors ERα and ERβ, as well as transmembrane G-protein coupled estrogen receptor ER1 (alias GPER). The classical pathway for direct gene transcription is the binding of E2 to ERα and ERβ and activation of target genes containing ER response elements (ERE) (Vertical signaling). Activation of ER1 by E2 can in turn activate the classical ERα and ERβ pathways through the signaling cascade governed by PI3K/AKT protein kinases (Vertical signaling). Alternatively, PI3K/AKT triggers activation of other transcription factors (TF) that do not contain ERE (Horizontal signaling). 17β-HSD, 17β-Hydroxysteroid dehydrogenase; ERα, estrogen receptor alpha; ERβ, estrogen receptor beta; GPER, G-protein-coupled estrogen receptor one (alias ER1, GPER or GPR30); P13K, phosphatidylinositide 3-kinase/protein kinase B; AKT, protein kinase B.
